Kinetic measurements of one enzymatic reaction
Rhodococcus erythropolis: monocyclic monoterpene ketone monooxygenase (EC 1.14.13.105), P82679. Source: Purification and characterization of a Baeyer-Villiger mono-oxygenase from Rhodococcus erythropolis DCL14 involved in three different monocyclic monoterpene degradation pathways (PMID 10769172).
  - forward direction; rate law Michaelis-Menten; pH 9.5, 30 °C; Km((1S,4R)-1-Hydroxy-2-oxolimonene) 0.00013 M, concentration(NADPH) 0.0002 M, kcat/Km((1S,4R)-1-Hydroxy-2-oxolimonene) 3e+04 M^-1 s^-1, concentration(unknown compound) 0.04 mg/ml, concentration((1S,4R)-1-Hydroxy-2-oxolimonene) 5e-05 to 0.001 M, kcat 3.9 s^-1

Reaction: H+ + NADPH + O2 + (1S,4R)-1-Hydroxy-2-oxolimonene <-> H2O + NADP+ + 3-Isopropenyl-6-oxoheptanoate (SABIO-RK)